dermatan sulfate biosynthesis (late stages)

Organism: Homo sapiens
Source: HumanCyc 17.1

Reaction steps:
1. [chondroitin-sulfate]-β-D-glucuronate => [dermatan]-α-L-iduronate (EC 5.1.3.19; CHONDROITIN-GLUCURONATE-5-EPIMERASE-RXN)
   enzyme: chondroitin-glucuronate 5-epimerase, encoded by DSE; evidence: experimental, PMID 16505484. Note: This enzyme interconverts β-D-glucuronate and α-L-idopyranuronate residues in a chondroitin sulfate and dermatan sulfate containing 4-O-sulfo-N-acetyl-D-galactosamine and L-iduronate 2-O-sulfate-[core protein]. It does not modify heparan sulfate or heparin. The gene is ubiquitously expressed, with higher expression in kidney and ovary and lower expression in brain, colon and thymus [PMID 10679095]. It has originally been identified as encoding SART2 (squamous cell carcinoma antigen recognized by T cell 2) [PMID 11092984, 11920522]. Transient expression of a bovine cDNA resulted in a 22-fold increase in epimerase activity in 293HEK cell lysate. The bovine enzyme was purified 43,000-fold [PMID 16505484].
2. phosphoadenosine-5'-phosphosulfate + [dermatan]-N-acetyl-D-galactosamine => [dermatan]-4-O-sulfo-N-acetyl-D-galactosamine + adenosine 3',5'-bisphosphate + H+ (EC 2.8.2.35; RXN-11555)
   enzyme: dermatan 4-sulfotransferase, encoded by CHST14; evidence: experimental, PMID 11470797. Note: The human HS09883 gene which encodes dermatan 4-sulfotransferase 1 has been discovered based on its homology to HNK-1 sulfotransferase [PMID 11470797]. The gene was expressed in CHO cells and the activity of its product was characterized. The enzyme was found to be a dermatan-specific GalNAc-4-O-sulfotransferase. It transfers sulfate to the C-4 hydroxyl of β1,4-linked N-acetyl-β-D-galactosamine that is substituted with α-L-idopyranuronate at the C-3 hydroxyl. It has a clear preference for sulfating the [dermatan] containing N-acetyl-D-galactosamine in a disaccharide dermatan-[core protein]-[dermatan] containing N-acetyl-D-galactosamine flanked by a β-D-glucuronate residue, rather than flanked by another α-L-idopyranuronate residue [PMID 11470797]. HS09883 message is expressed in virtually all tissues at some level but is most highly expressed in pituitary, placenta, uterus, and thyroid [PMID 11470797].
3. [dermatan]-4-O-sulfo-N-acetyl-D-galactosamine + phosphoadenosine-5'-phosphosulfate => adenosine 3',5'-bisphosphate + H+ + [dermatan]-4,6-di-O-sulfo-N-acetyl-D-galactosamine (EC 2.8.2.33; RXN-7953)
   enzyme: [dermatan]-N-acetylgalactosamine 4-sulfate 6-O-sulfotransferase, encoded by CHST15; evidence: experimental, PMID 11572857. Note: This enzyme transfers a sulfate group from 3'-phosphoadenylyl-sulfate (PAPS) to the C-6 hydroxyl group of the N-acetyl-β-D-galactosamine 4-sulfate residue of chondroitin sulfate A, forming chondroitin sulfate E, which contains β-D-glucuronate-N-acetyl-D-galactosamine 4,6-bissulfate repeating units. The enzyme can also accept a similar residue in dermatan sulfate containing 4-O-sulfo-N-acetyl-D-galactosamine and L-iduronate 2-O-sulfate-[core protein] as a substrate. It can act on both internal residues, or the terminal residue found at the non-reducing end of the molecule. The protein is membrane-bound, and is believed to be located at the Golgi apparatus. The human HS11694 gene, which encodes the enzyme, has been cloned and characterized [PMID 11572857]. A recombinant protein has been purified from COS-7 cells and shown to catalyze these activities [PMID 11572857]. The gene was originally identified as hBRAG, encoding a type II transmembrane glycoprotein potentially involved in the regulation of recombination activating gene 1 (RAG1) [PMID 9754571, 11032940].
   follows step 1
4. [dermatan]-α-L-iduronate + phosphoadenosine-5'-phosphosulfate => [dermatan-sulfate]-2-O-sulfo-α-L-iduronate + adenosine 3',5'-bisphosphate (EC 2.8.2.-; RXN-11561)
   enzyme: [dermatan sulfate]-L-iduronyl 2-Osulfotransferase, encoded by UST; evidence: experimental, PMID 10187838. Note: Uronyl 2-sulfotransferase sulfates iduronyl and glucuronyl residues in dermatan/chondroitin sulfate, respectively. The HS03488 gene has been cloned based on its homology to the HS07933 gene, which encodes an enzyme with similar activity that participates the the synthesis of heparan sulfate. The HS03488 gene was cloned into a baculovirus expression vector and expressed in Sf9 insect cells. Cell extracts demonstrated substantial sulfotransferase activity with dermatan sulfate containing 4-O-sulfo-N-acetyl-D-galactosamine and L-iduronate 2-O-sulfate-[core protein] and a small degree of activity with a chondroitin sulfate, but no sulfotransferase activity with desulfated N-resulfated heparin. Analysis of the products revealed that the enzyme transferred sulfate only to the 2-position of uronyl residues. Most of the sulfated residues wereIduronyl residues in dermatan sulfate. However, there was lesser activity with glucuronyl residues of chondroitin sulfate [PMID 10187838].
   follows step 1

Genes (4): DSE, CHST14, CHST15, UST

Identifier: PWY-6568
Pathway class: Glycosaminoglycan Biosynthesis
Evidence: computational, experimental
References: PMID 12512856

Summary:
General Background Dermatan sulfate is a sulfated glycosaminoglycan composed of alternating units of sulfated N-acetyl-α-D-galactosamine and α-L-iduronate (and some β-D-glucuronate) residues. The N-acetyl-α-D-galactosamine residues are substituted to varying degrees with sulfate linked to 4- and/or 6-hydroxyl positions, forming N-acetyl-β-D-galactosamine 4-sulfate, β-N-acetyl-D-glucosamine 6-sulfate or N-acetyl-D-galactosamine 4,6-bissulfate, and the uronic acid residues may be substituted with sulfate at the 2-hydroxyl position forming 2-O-sulfo-β-D-glucuronate or 2-O-sulfo-α-L-iduronate. The uronic acid residues may also be substituted with sulfate at the 3-hydroxyl positions, although this substitution is quite rare. The dermatan chains vary in size up to a hundred or more disaccharide repeating units. They are usually found attached to assorted core proteins as part of a proteoglycan complex. Dermatan sulfate is a major component of connective tissue matrix (such as skin and cartilage), but is also found on cell surface and basement membranes and in intracellular granules of certain cells. Functions in matrix locations are mainly structural, while functions in membranes are mainly as receptors. The dermatan chains are synthesized in situ on the protein chain. They are attached to the core protein via a specific tetrasaccharide known as the "glycoaminoglycan-protein linkage region", which is formed by sequential stepwise additions of the sugar residues to specific core proteins. The synthesis of the linkage region is described in glycoaminoglycan-protein linkage region biosynthesis, and the polymerzation of the chondroitin/dermatan chain is described in chondroitin and dermatan biosynthesis. About This Pathway This pathway describes the later modifications in the biosynthesis of dermatan sulfate. A key reaction in the conversion of the chondroitin/dermatan precursor chain to a dermatan sulfate chain is the conversion of β-D-glucuronate residues to α-L-iduronate residues. This reaction is catalyzed by the enzyme dermatan-sulfate epimerase, encoded by the DSE gene [PMID 16505484]. The rest of the modifications consist of sulfation reactions. The enzyme dermatan 4-sulfotransferase 1, encoded by the CHST14 gene, is a sulfotransferase that appears to be specific for sulfating the C4 position of N-acetyl-α-D-galactosamine linked to α-L-iduronate residues, and is thus dermatan-specific. Although a similar enzyme specific for 6-sulfation of dermatan has not been found, it has been suggested that such an enzyme exists, as the enzymes that sulfate chondroitin at the 6 position of N-acetyl-α-D-galactosamine do not have high activity when that residue is linked to α-L-iduronate [PMID 9883891]. On the other hand, the enzyme that catalyzes the 6-sulfation of N-acetyl-α-D-galactosamine residues that are already sulfated at the C4 position is the same one that catalyzes the reaction with [chondroitin]-4-O-sulfo-N-acetylgalactosamine, encoded by CHST15 [PMID 11572857]. Similarly, the enzyme that catalyzes the sulfation of the C2 position of [dermatan]-α-L-iduronate is the same one that catalyzes a similar reaction with [chondroitin]-β-D-glucuronate residues, uronyl 2-sulfotransferase (UST) [PMID 10187838].
